HIF-1A Regulates Bone Homeostasis and Angiogenesis, Participating in the Occurrence of Bone Metabolic Diseases
HIF-1α Regulates Bone Homeostasis and Angiogenesis, Participating in the Occurrence of Bone Metabolic Diseases. Wei Chen, et al. Cells. 2022 Nov;11(22):3552. PMC9688488, F1

Hypoxia-inducible factor-1α (HIF-1α) plays a bi-directional regulatory role in differentiating macrophages into osteoclasts. Nuclear Factor-κB Ligand (RANKL)/Notch1 is a crucial signal pathway for inducing macrophages to differentiate into osteoclasts. Hypoxia upregulates HIF-1α, inhibiting autophagosomes formation in macrophages, promoting the expression of RANKL by activating the Janus kinase 2 (JAK2)/Signal Transducers and Activators of Transcription 3 (STAT3) pathway in osteoblast. In addition, HIF-1α also activates the c-Jun N-terminal kinase (JNK)/caspase-3 pathway in osteocytes and stimulates the RANKL/Notch1 signal pathway. However, miR-34a-5p inhibits RANKL/Notch1 signal pathway under HIF-1α/interleukin 33 (IL-33) stimulation.

Text mining of the figure suggests these Homo sapiens genes: IL33, STAT3, JAK2, NOTCH1
